pparg, peroxisome proliferator-activated receptor gamma (Danio rerio)
============================================================

Lipid-related gene in the LIPID MAPS Proteome Database (LMP012026). Gene ID 557037. UniProt A6XMH6.

Synonyms: PPAR[g]
Similarity: Belongs to the nuclear hormone receptor family.
Similarity: Contains nuclear receptor DNA-binding domain.
GO function: ligand-activated sequence-specific DNA binding RNA polymerase II transcription factor activity (IEA); sequence-specific DNA binding (IEA); steroid hormone receptor activity (IEA); zinc ion binding (IEA)
GO process: triglyceride homeostasis (IGI)
GO component: nucleus (IEA)
Domains: Nuclear hormone receptor, ligand-binding; Nuclear hormone receptor, ligand-binding, core; Peroxisome proliferator-activated receptor; Peroxisome proliferator-activated receptor gamma, N-terminal; Peroxisome proliferator-activated receptor, gamma; Steroid hormone receptor; Zinc finger, NHR/GATA-type; Zinc finger, nuclear hormone receptor-type